# PdhR - Vibrionales

Organism: Vibrionales
Source: RegPrecise 3
Regulator type: Transcription factor
Regulation mode: repressor
Genomes: Vibrio vulnificus CMCP6 (4 genes); Vibrio parahaemolyticus RIMD 2210633 (4 genes); Vibrio cholerae O1 biovar eltor str. N16961 (4 genes); Photobacterium profundum SS9 (4 genes); Vibrio fischeri ES114 (4 genes); Vibrio angustum S14 (4 genes); Vibrio salmonicida LFI1238 (2 genes); Vibrio shilonii AK1 (4 genes); Vibrio splendidus LGP32 (4 genes); Vibrio harveyi ATCC BAA-1116 (4 genes)
Most common sites: ATTGGTATTACCAAT, ATTGGTAATACCAAT, ATTGGTAAGACCAAT, ATTGGTCTGACCAAT, ATTGGTCAGACCAAT, ATTGGTCTTACCAAT

Regulated gene orthologs, most conserved first:
- pdhR (Transcriptional repressor for pyruvate dehydrogenase complex): 10 of 10 genomes (VV1_1629, VP2520, VC2415, PBPRA3197, VF_2182, VAS14_19981, VSAL_I2626, VSAK1_04705, VS_2543, VIBHAR_03465)
- aceE (Pyruvate dehydrogenase E1 component (EC 1.2.4.1)): 10 of 10 genomes (VV1_1630, VP2519, VC2414, PBPRA3196, VF_2181, VAS14_19986, VSAL_I2625, VSAK1_04710, VS_2542, VIBHAR_03464)
- aceF (Dihydrolipoamide acetyltransferase component of pyruvate dehydrogenase complex (EC 2.3.1.12)): 9 of 10 genomes (VV1_1631, VP2518, VC2413, PBPRA3195, VF_2179, VAS14_19991, VSAK1_04715, VS_2541, VIBHAR_03463)
- lpdA (Dihydrolipoamide dehydrogenase of pyruvate dehydrogenase complex (EC 1.8.1.4)): 9 of 10 genomes (VV1_1632, VP2517, VC2412, PBPRA3194, VF_2178, VAS14_19996, VSAK1_04720, VS_2540, VIBHAR_03462)

Biological process: Pyruvate metabolism
Effector: Pyruvate
Regulator family: GntR/Others
